MNXR119404: reaction in the MetaNetX namespace

Reaction: paspaline (MNXM1100318) + 4 a reduced flavin (MNXM728238) + 4 O2 (MNXM735438) = beta-10-hydroxy-12-demethyl-11,12-dehydropaspaline (MNXM1100323) + formate (MNXM39) + 4 an oxidized flavin (MNXM729100) + 5 H2O (WATER)
Not balanced or not checked.
Compounds:
- paspaline (MNXM1100318; chebi:181371), C28H39NO2, charge 0, SMILES CC(C)(O)[C@@H]1CC[C@]2(C)[C@H](CC[C@@]3(C)[C@H]2CC[C@H]2CC4=C(NC5=C4C=CC=C5)[C@@]23C)O1
- a reduced flavin (MNXM728238; chebi:62787), C12H11N4O2*, charge 0, SMILES [*]N1C2=CC(C)=C(C)C=C2NC2=C1NC(=O)NC2=O
- O2 (MNXM735438; chebi:15379), O2, charge 0, SMILES O=O
- beta-10-hydroxy-12-demethyl-11,12-dehydropaspaline (MNXM1100323; chebi:181929), C27H35NO3, charge 0, SMILES CC(C)(O)[C@H]1O[C@H]2CC[C@@]3(C)[C@@H](CC[C@H]4CC5=C(NC6=C5C=CC=C6)[C@@]43C)C2=C[C@H]1O
- formate (MNXM39; chebi:15740), CHO2, charge -1, SMILES [H]C(=O)[O-]
- an oxidized flavin (MNXM729100; chebi:60531), C12H8N4O2*, charge -1, SMILES [*]N1C2=CC(C)=C(C)C=C2N=C2C(=O)[N-]C(=O)N=C21
- H2O (WATER; mnx:WATER), H2O, charge 0, SMILES [H]O[H]
EC numbers: 1.14.14

The same reaction in each source database:
- MetaCyc RXN-15499: paspaline + 4 dioxygen + 4 a reduced [NADPH-hemoprotein reductase] => beta-10-hydroxy-12-demethyl-11,12-dehydropaspaline + formate + 4 an oxidized [NADPH-hemoprotein reductase] + 5 H2O + H+
